Reaction: Succinyl-Ala-Ala-Pro-Ala (MNXM169137) + 4-nitroaniline (MNXM2087) = Succinyl-Ala-Ala-Pro-Ala-p-nitroanilide (MNXM169138) + H2O (WATER)
Not balanced or not checked.
Compounds:
- Succinyl-Ala-Ala-Pro-Ala (MNXM169137; sabiorkM:29067)
- 4-nitroaniline (MNXM2087; chebi:17064), C6H6N2O2, charge 0, SMILES NC1=CC=C([N+](=O)[O-])C=C1
- Succinyl-Ala-Ala-Pro-Ala-p-nitroanilide (MNXM169138; sabiorkM:29068)
- H2O (WATER; mnx:WATER), H2O, charge 0, SMILES [H]O[H]

The same reaction in each source database:
- SABIO-RK: H2O + Succinyl-Ala-Ala-Pro-Ala-p-nitroanilide = 4-Nitroaniline + Succinyl-Ala-Ala-Pro-Ala

Names: subtilisin
EC numbers: 3.4.21.62 (subtilisin)
Source identifiers: SABIO-RK 13636
MetaNetX MNXR132193
